Pathway figure: Bioactive compounds on PI3K/Akt signaling pathway (Effiong et al
Paper: Bioactive compounds as therapeutic modulators of metabolic syndrome: targeting inflammation and gut microbiota regulation. Magdalene Eno Udobi, et al. Front Physiol. 2026 Apr 28;17(NA). PMC13160729, F5
Automatic matches of the figure's words to Homo sapiens gene names (unchecked): PTEN, BAD, MDM2

Caption: Action of bioactive compounds on PI3K/Akt signaling pathway (Effiong et al., 2025a)
